Neuromedin-K receptor (gene TACR3, UniProt P29371, HMDBP07844, locus 4q25); also called NK-3 receptor, NK-3R, NKR, Neurokinin B receptor, Tachykinin receptor 3

Organism: Homo sapiens
Location: Cell membrane; Multi-pass membrane protein
General function: Involved in G-protein coupled receptor protein signaling pathway
Specific function: This is a receptor for the tachykinin neuropeptide neuromedin-K (neurokinin B). It is associated with G proteins that activate a phosphatidylinositol-calcium second messenger system. The rank order of affinity of this receptor to tachykinins is:neuromedin-K > substance K > substance P
Domains: 7tm_1 (PF00001)

Associated metabolites:
Calcium; Neurokinin B

Gene Ontology:
Component: plasma membrane; membrane part; intrinsic to membrane; integral to membrane; membrane; cell part
Function: receptor activity; peptide receptor activity; peptide receptor activity, g-protein coupled; signal transducer activity; molecular transducer activity; neuropeptide receptor activity; tachykinin receptor activity
Process: signaling; g-protein coupled receptor protein signaling pathway; cell surface receptor linked signaling pathway; signaling pathway

References:
PMID 15489334, PMID 1312928, PMID 1374246, PMID 1312036